Steroid degradation (pathway)

ModelSEED model template for archaea, version 6. Each reaction is followed by the functional roles that bring it into a model.

O2 + Cholesterol => H2O2 + Cholestenone (rxn01064; conditional)
NAD + Testosterone <=> NADH + H+ + Androstenedione (rxn01336; conditional)
NADP + Testosterone <=> NADPH + H+ + Androstenedione (rxn01338; conditional)
O2 + 3,4-Dihydroxy-9,10-secoandrosta-1,3,5(10)-triene-9,17-dione => H+ + 3-Hydroxy-5,9,17-trioxo-4,5:9,10-disecoandrosta-1(10),2-dien-4-oate (rxn03152; conditional)